EC 2.8.3.1: propionate CoA-transferase

Reaction catalysed:
- propanoate + acetyl-CoA = propanoyl-CoA + acetate
Comments:
- Butanoate and lactate can also act as acceptors.
Class: Transferases (EC 2.-.-.-) > Transferring sulfur-containing groups (EC 2.8.-.-) > CoA-transferases (EC 2.8.3.-)
Rhea reactions: propanoate + acetyl-CoA = propanoyl-CoA + acetate (RHEA:23520)
